Automatic matches of the figure's words to Mus musculus gene names (unchecked): Tme, mct1, Hif1a, Ado

Caption: The effect of tumor microenvironment on the glucose metabolism of MDSCs. Cytokines (i.e., GM-CSF, IL-6) secreted by cancer cells boost both glucose uptake and MDSC glycolysis, leading to an increased production of lactate, that is transported across plasma membrane through monocarboxylate transporters (MCTs). Additionally, hypoxia regulates the glycolytic pathway of MDSC by hypoxia-inducible factor (HIF-)1α, that enhance the immunosuppressive features and the CD39/CD73 ecto-enzymes spread on MDSC membranes. Furthermore, the TME is rich in extracellular adenosine triphosphate (ATP) and its metabolites (ADP, adenosine diphosphate; ADO, adenosine), which can either stimulate P2X7R receptor or be degraded to ADO by the consecutive action of CD39 and CD73. NAD or NADH, nicotinamide adenine dinucleotide; SSAO, semicarbazide-sensitive amine oxidase; GLUT1, glucose transporter 1; SMCT, sodium-coupled monocarboxylate transporter; LDH, lactate dehydrogenase.
Paper: A Complex Metabolic Network Confers Immunosuppressive Functions to Myeloid-Derived Suppressor Cells (MDSCs) within the Tumour Microenvironment. Francesca Hofer, et al. Cells. 2021 Oct;10(10):2700. PMC8534848, F1
Pathway figure: Complex Metabolic Network Confers Immunosuppressive Functions to Myeloid-Derived Suppressor Cells (MDSCs) within the Tumour Microenvironment
